dyrk3 (ZFIN:ZDB-GENE-080219-31)
Organism: Danio rerio
Type: Gene Ontology causal activity model

Annotated activities:
- dyrk3 acts causally upstream of or within muscle cell development [mutant phenotype: PMID 28695966]